2-deoxy-D-ribose 1-phosphate degradation in Alkaliphilus oremlandii (strain OhILAs) (Clostridium oremlandii (strain OhILAs))

Class: Carbohydrate degradation

Sub-pathway: D-glyceraldehyde 3-phosphate and acetaldehyde from 2-deoxy-alpha-D-ribose 1-phosphate
Step 1 of 2: Phosphopentomutase, gene deoB (Clos_1592), UniProt A8MFH2, EC 5.4.2.7
  2-deoxy-alpha-D-ribose 1-phosphate = 2-deoxy-D-ribose 5-phosphate [RHEA:27658]
  alpha-D-ribose 1-phosphate = D-ribose 5-phosphate [RHEA:18793]
  Cofactors: Mn(2+)
  Location: Cytoplasm
  Function: Isomerase that catalyzes the conversion of deoxy-ribose 1-phosphate (dRib-1-P) and ribose 1-phosphate (Rib-1-P) to deoxy-ribose 5-phosphate (dRib-5-P) and ribose 5-phosphate (Rib-5-P), respectively.
  Evidence for the pathway: by sequence model
Step 2 of 2: Deoxyribose-phosphate aldolase, gene deoC (Clos_1361), UniProt A8MH18, EC 4.1.2.4
  2-deoxy-D-ribose 5-phosphate = D-glyceraldehyde 3-phosphate + acetaldehyde [RHEA:12821]
  Location: Cytoplasm
  Function: Catalyzes a reversible aldol reaction between acetaldehyde and D-glyceraldehyde 3-phosphate to generate 2-deoxy-D-ribose 5-phosphate.
  Evidence for the pathway: by sequence model
